Pax8 (paired box 8)
Mus musculus, PhosphoSitePlus regulatory sites

Protein type: Transcription factor
UniProt: Q00288

Modified sites with a known effect (1):
- K309 sumoylation: PHSPFAIkQETPELS | function: protein stabilization | PMID 18974227
